Imiloxan
Oryctolagus cuniculus, Comparative Toxicogenomics Database, MeSH C044484

Interactions in context:
- Imiloxan binds to and results in decreased activity of ADRA2A protein (PMID 8397342)
